Kinetic measurements of one enzymatic reaction
Escherichia coli: UDP-3-O-(3-hydroxymyristoyl)glucosamine N-acyltransferase (EC 2.3.1.191), lpxD (P21645). Source: Steady-state kinetics and mechanism of LpxD, the N-acyltransferase of lipid A biosynthesis (PMID 18422345).
  reverse direction; rate law Sequential; recombinant; pH 7.5, 30 °C; concentration(UDP-3-O-(3-hydroxytetradecanoyl)-D-glucosamine) 5e-07 to 8e-06 M, Vmax 1.833e-09 ± 1.167e-10 M s^-1, concentration((3R)-3-Hydroxytetradecanoyl-[acyl-carrier protein]) 5e-07 to 8e-06 M, Km(UDP-3-O-(3-hydroxytetradecanoyl)-D-glucosamine) 1.3e-06 ± 2e-07 M, Kd((3R)-3-Hydroxytetradecanoyl-[acyl-carrier protein]) 4.3e-06 ± 2.6e-06 M, concentration(unknown compound) 1e-10 M, Km((3R)-3-Hydroxytetradecanoyl-[acyl-carrier protein]) 3.2e-06 ± 6e-07 M
  reverse direction; rate law Competitive product inhibition; recombinant; pH 7.5, 30 °C; concentration((3R)-3-Hydroxytetradecanoyl-[acyl-carrier protein]) 5e-07 to 8e-06 M, Ki(Holo-[acyl-carrier protein]) 4.8e-05 ± 1e-05 M, concentration(Holo-[acyl-carrier protein]) 0 to 0.00036 M
  reverse direction; rate law Noncompetitive product inhibition; recombinant; pH 7.5, 30 °C; Ki(Holo-[acyl-carrier protein]) 0.000139 ± 2e-05 M, concentration(UDP-3-O-(3-hydroxytetradecanoyl)-D-glucosamine) 5e-07 to 8e-06 M, concentration(Holo-[acyl-carrier protein]) 0 to 0.00036 M
  reverse direction; inhibited by UDP-2-N-[(R)-3-hydroxymyristoyl]-alpha-D-glucosamine; rate law Noncompetitive inhibition; recombinant; pH 7.5, 30 °C; Ki(UDP-2-N-[(R)-3-hydroxymyristoyl]-alpha-D-glucosamine) 9.4e-06 ± 8e-07 M, concentration(UDP-3-O-(3-hydroxytetradecanoyl)-D-glucosamine) 5e-07 to 8e-06 M, concentration(UDP-2-N-[(R)-3-hydroxymyristoyl]-alpha-D-glucosamine) 0 to 7.5e-05 M
  reverse direction; inhibited by UDP-2-N-[(R)-3-hydroxymyristoyl]-alpha-D-glucosamine; rate law Noncompetitive inhibition; recombinant; pH 7.5, 30 °C; concentration((3R)-3-Hydroxytetradecanoyl-[acyl-carrier protein]) 5e-07 to 8e-06 M, Ki(UDP-2-N-[(R)-3-hydroxymyristoyl]-alpha-D-glucosamine) 6e-06 ± 1.1e-06 M, concentration(UDP-2-N-[(R)-3-hydroxymyristoyl]-alpha-D-glucosamine) 0 to 7.5e-05 M
  reverse direction; inhibited by (R)-3-Hydroxylauroyl-methylphosphopantetheine; rate law Competitive inhibition; recombinant; pH 7.5, 30 °C; concentration((R)-3-Hydroxylauroyl-methylphosphopantetheine) 0 to 0.002 M, Ki((R)-3-Hydroxylauroyl-methylphosphopantetheine) 0.00039 ± 7e-05 M
  reverse direction; inhibited by (R)-3-Hydroxylauroyl-methylphosphopantetheine; rate law Competitive inhibition; recombinant; pH 7.5, 30 °C; concentration((R)-3-Hydroxylauroyl-methylphosphopantetheine) 0 to 0.002 M, Ki((R)-3-Hydroxylauroyl-methylphosphopantetheine) 0.000298 ± 5.3e-05 M, concentration(UDP-3-O-(3-hydroxytetradecanoyl)-D-glucosamine) 5e-07 to 8e-06 M
  reverse direction; inhibited by (R)-3-Hydroxylauroyl-methylphosphopantetheine; rate law Uncompetitive inhibition; recombinant; pH 7.5, 30 °C; Ki((R)-3-Hydroxylauroyl-methylphosphopantetheine) 0.00069 ± 0.0001 M, concentration((R)-3-Hydroxylauroyl-methylphosphopantetheine) 0 to 0.002 M
  reverse direction; inhibited by (R)-3-Hydroxylauroyl-methylphosphopantetheine; rate law Uncompetitive inhibition; recombinant; pH 7.5, 30 °C; concentration((3R)-3-Hydroxytetradecanoyl-[acyl-carrier protein]) 5e-07 to 8e-06 M, concentration((R)-3-Hydroxylauroyl-methylphosphopantetheine) 0 to 0.002 M, Ki((R)-3-Hydroxylauroyl-methylphosphopantetheine) 0.000394 ± 6.2e-05 M
  reverse direction; inhibited by Mg2+
  reverse direction; inhibited by Ca2+
  reverse direction; rate law Michaelis-Menten; recombinant; pH 7.5, 30 °C; concentration(unknown compound) 1e-10 M, kcat 23 ± 1 s^-1, Km((3R)-3-Hydroxytetradecanoyl-[acyl-carrier protein]) 3.2e-06 ± 8e-07 M
  reverse direction
  reverse direction; rate law Michaelis-Menten; recombinant; pH 7.5, 30 °C; concentration(unknown compound) 1e-10 M, Km(UDP-3-O-(3-hydroxytetradecanoyl)-D-glucosamine) 2.5e-06 ± 3e-07 M, kcat 23 ± 1 s^-1

Reaction: Holo-[acyl-carrier protein] + UDP-2,3-bis(3-hydroxytetradecanoyl)glucosamine <-> (3R)-3-Hydroxytetradecanoyl-[acyl-carrier protein] + UDP-3-O-(3-hydroxytetradecanoyl)-D-glucosamine (SABIO-RK)
Pathways: Lipopolysaccharide biosynthesis; Metabolic pathways
KEGG Reaction: R04550